Organism: Homo sapiens

Regulation collected from pathway and interaction resources:
1. Signalling regulators without a cited paper, each inhibits [this gene product]: SATB2 [Wang]
2. CHD8 (ATP-dependent chromatin remodeler CHD8) regulates transcription of [this gene product] [TRRUST; PMID 20085832]

Intercellular roles and location: intracellular

Target: HOXA2
Identifier: O43364
Protein name: Homeobox protein Hox-A2